Gene set: XIN_ABA-WT_NOT-ROP10-1_UP
Species: Arabidopsis thaliana
Database: PlantGSEA
Description: Induced by ABA in wild-type (Ws) but not in rop10-1 (Table S 5 PubmedID:16258012)
Collection: Literature

Genes (40):
ANNAT4, AOC1, APL4, AT1G13930, AT1G21400, AT1G21790, AT2G16630, AT2G43530, AT2G43550, AT3G23840, AT3G47295, AT3G55290, AT3G55310, AT4G05590, AT4G22870, AT4G37560, AT5G01870, AT5G27930, AT5G34780, AT5G50100, AT5G59480, BGLU18, CAD9, CDS1, CER2,
CHIL, CLH1, CYP707A3, F3H, GDU4, HB21, HCD1, HMT3, HVA22E, JAL23, KAI2, LPPgamma, MTP11, PSK3, SVB
